Triglyceride (cpd11677) in ModelSEED biochemistry

formula C6H5O6R3, charge 0, mass 176.0; SMILES *C(=O)OCC(COC(*)=O)OC(*)=O

Synonyms: Triacylglycerides; Triacylglycerol; a TAG(18:2/32:0); a TAG(18:2/32:1); a TAG(18:2/32:2); a TAG(18:2/34:0); a TAG(18:2/34:1); a TAG(18:2/34:2)

KEGG C00422; MetaCyc Linoleate-containing-TGs, TAG-18-2-32-0s, TAG-18-2-32-1s; BiGG triglyc_SC

Formed in:
- Glycerol + 3 Acyl-CoA <=> 3 CoA + Triglyceride (rxn05926, EC 2.3.1.21)
- Carboxylic acid + Glycerol <=> Triglyceride (rxn05987, EC 3.1.1.34)
- 1,2-Diacyl-sn-glycerol + Dehydroacyl-CoA <=> CoA + Triglyceride (rxn06223, EC 2.3.1.20)
- 1,2-Diacyl-sn-glycerol + Phospholipid <=> Triglyceride + Lysophospholipid (rxn06901, EC 2.3.1.158)
- 0.27 Palmitoyl-CoA + 0.05 strcoa + 0.06 Lauroyl-CoA + 0.1 Myristoyl-CoA + 0.02 Decanoyl-CoA + 0.01 1,2-Diacylglycerol, yeast-specific + 0.17 Hexadecenoyl-CoA + 0.09 Octadecynoyl-CoA + 0.24 Octadecenoyl-CoA <=> CoA + 0.01 Triglyceride (rxn09491)
- 1,2-Diacyl-sn-glycerol + generic acyl-coa for triacylglycerols <=> CoA + Triglyceride (rxn12345)
- Lecithin + 1,2-Diacylglycerol, yeast-specific <=> Triglyceride + 1-Acyl-sn-glycerol-3-phosphocholine, yeast-specific (rxn13375)
- 16 Glycerol + 33 Fatty acid <=> 33 H+ + 19 Triglyceride (rxn31418)
- Glycerol + Fatty acid <=> Triglyceride (rxn39292)
- Dehydroacyl-CoA + 1,2-Diacyl-sn-glycerol <=> CoA + Triglyceride (rxn39358)
- Phospholipid + 1,2-Diacyl-sn-glycerol <=> Triglyceride + Lysophospholipid (rxn39497)
Consumed in:
- H2O + Triglyceride <=> Carboxylic acid + 1,2-Diacyl-sn-glycerol (rxn05990, EC 3.1.1.3, 3.1.1.34)
- CoA + Triglyceride <=> 1,2-Diacyl-sn-glycerol + Acyl-CoA (rxn06145, EC 2.3.1.20)
- 3beta-Hydroxysterol + Triglyceride <=> 3beta-Hydroxysterol ester + 1,2-Diacyl-sn-glycerol (rxn06569, EC 2.3.1.77)
- H2O + Triglyceride <=> 1,2-Diacyl-sn-glycerol + generic fatty acid chain of triacylglycerol (rxn12348)
- 0.005603 Ergosterol + 3.2e-05 Lanosterol + 0.000114 Fecosterol + 1.5e-05 Zymosterol + 0.000125 5,7,22,24(28)-Ergostatetraenol + 0.000373 ps_BS + 0.000697 Phosphatidylethanolamine + 0.002884 Lecithin + 0.000781 Triglyceride + 0.001531 1-Phosphatidyl-myo-inositol + 9.6e-05 Episterol + 5.6e-05 4,4-dimethylzymosterol + 0.000812 ergosterol-ester + 6.6e-05 inositol-mannose-P-inositol-P-D-ceramide + 0.000351 inositol-mannose-P-inositol-P-P-ceramide + 0.000206 acyl-acid <=> lipids (rxn12877)
- 0.005155 Ergosterol + 7.4e-05 Lanosterol + 6.8e-05 Fecosterol + 1.5e-05 Zymosterol + 0.000167 5,7,22,24(28)-Ergostatetraenol + 0.000302 ps_BS + 8.3e-05 Phosphatidylethanolamine + 0.00166 Lecithin + 0.003618 Triglyceride + 0.001656 1-Phosphatidyl-myo-inositol + 6.2e-05 Episterol + 4.6e-05 4,4-dimethylzymosterol + 0.004632 ergosterol-ester + 9e-06 inositol-mannose-P-inositol-P-D-ceramide + 7.5e-05 inositol-mannose-P-inositol-P-P-ceramide + 0.000723 acyl-acid <=> lipids (rxn13038)
- H2O + Triglyceride <=> H+ + 1,2-Diacyl-sn-glycerol + acyl-acid (rxn13095)
- H2O + 0.01 Triglyceride <=> 0.27 Palmitate + 0.05 ocdca + 0.02 Decanoate + 0.06 ddca + 0.1 Myristic acid + 0.01 1,2-Diacylglycerol, yeast-specific + 0.17 hexadecenoate + 0.24 octadecenoate + 0.09 octadecadienoate (n-C18:2) (rxn13401)
- H2O + Triglyceride <=> Fatty acid + 1,2-Diacyl-sn-glycerol (rxn15315, EC 3.1.1.3)
- CoA + Triglyceride <=> Acyl-CoA + 12dgr_BS (rxn30105)
- CoA + Triglyceride <=> Acyl-CoA + 1,2-Diacyl-sn-glycerol (rxn39332)
- H2O + Triglyceride <=> H+ + Diacylglycerides + Fatty-Acids (rxn42930)
- H2O + Triglyceride <=> 1,2-Diacyl-sn-glycerol + Fatty-Acids (rxn43753)
- Triglyceride + N-(30-hydroxytriacontanoyl)-(6R)-6-hydroxysphingosine <=> Diacylglycerides + ceramide E(C30:0)OH(C18:1) (rxn57102)
- Triglyceride + N-(30-hydroxytriacontanoyl)-sphing-4-enine <=> N-(30-(9Z,12Z-octadecadienoyloxy)-tricontanoyl)-sphing-4-enine + Diacylglycerides (rxn58971)
- Triglyceride + N-(30-hydroxytriacontanoyl)-phytosphingosine <=> Diacylglycerides + ceramide E(C30:0)OP(C18:0) (rxn59900)
- Triglyceride + N-(30-hydroxytriacontanoyl)-sphinganine <=> Diacylglycerides + ceramide E(C30:0)OdS(C18:0) (rxn60197)
- Triglyceride + an ultra-long-chain omega-hydroxyceramide <=> Diacylglycerides + an acylceramide (rxn60672)